POMGNT2 (Homo sapiens): relations recorded in Comparative Toxicogenomics Database
This database curates links between chemicals and genes. Its gene-to-gene pairs are inferred by rule, often only because both genes are linked to the same chemical, so the cited papers may not show a direct effect.

POMGNT2 has its expression controlled by INS [PMID 28628672].
POMGNT2 is affected by 3-isobutyl-1-methyl-7H-xanthine [PMID 28628672]; N(alpha)-methyl-L-tryptophan [PMID 31054353]; Resveratrol [PMID 23557933]; acrylamide [PMID 32763439]; benzo[a]pyrene [PMID 27901495]; bisphenol A [PMID 28628672, 31601247]; bisphenol F [PMID 28628672]; cisplatin [PMID 27392435]; copper(II) sulfate [PMID 19549813]; dexamethasone [PMID 28628672]; indometacin [PMID 28628672]; leflunomide [PMID 28988120]; thimerosal [PMID 27188386]; triclosan [PMID 30510588]; urethane [PMID 28818685]; valproic acid [PMID 17292431, 23179753, 25979313, 27188386, 29154799].